MNXR167667: reaction in the MetaNetX namespace

Reaction: (14Z,17Z,20Z,23Z,26Z,29Z)-dotriacontahexaenoyl-CoA + NADP(+) = (2E,14Z,17Z,20Z,23Z,26Z,29Z)-dotriacontaheptaenoyl-CoA + H(+) + NADPH
Mass and charge balanced.
Compounds:
- (14Z,17Z,20Z,23Z,26Z,29Z)-dotriacontahexaenoyl-CoA (MNXM145942; chebi:74317), C53H82N7O17P3S, charge -4, SMILES CC/C=C\C/C=C\C/C=C\C/C=C\C/C=C\C/C=C\CCCCCCCCCCCCC(=O)SCCNC(=O)CCNC(=O)[C@H](O)C(C)(C)COP(=O)([O-])OP(=O)([O-])OC[C@H]1O[C@@H](N2C=NC3=C2N=CN=C3N)[C@H](O)[C@@H]1OP(=O)([O-])[O-]
- NADP(+) (MNXM5; chebi:58349), C21H25N7O17P3, charge -3, SMILES NC(=O)C1=CC=C[N+]([C@@H]2O[C@H](COP(=O)([O-])OP(=O)([O-])OC[C@H]3O[C@@H](N4C=NC5=C4N=CN=C5N)[C@H](OP(=O)([O-])[O-])[C@@H]3O)[C@@H](O)[C@H]2O)=C1
- (2E,14Z,17Z,20Z,23Z,26Z,29Z)-dotriacontaheptaenoyl-CoA (MNXM145972; chebi:76504), C53H80N7O17P3S, charge -4, SMILES CC/C=C\C/C=C\C/C=C\C/C=C\C/C=C\C/C=C\CCCCCCCCCC/C=C/C(=O)SCCNC(=O)CCNC(=O)[C@H](O)C(C)(C)COP(=O)([O-])OP(=O)([O-])OC[C@H]1O[C@@H](N2C=NC3=C2N=CN=C3N)[C@H](O)[C@@H]1OP(=O)([O-])[O-]
- H(+) (MNXM1; mnx:PROTON), H, charge 1, SMILES [H+]
- NADPH (MNXM738702; chebi:57783), C21H26N7O17P3, charge -4, SMILES NC(=O)C1=CN([C@@H]2O[C@H](COP(=O)([O-])OP(=O)([O-])OC[C@H]3O[C@@H](N4C=NC5=C4N=CN=C5N)[C@H](OP(=O)([O-])[O-])[C@@H]3O)[C@@H](O)[C@H]2O)C=CC1

The same reaction in each source database:
- Rhea 39619: (2E,14Z,17Z,20Z,23Z,26Z,29Z)-dotriacontaheptaenoyl-CoA + NADPH + H(+) = (14Z,17Z,20Z,23Z,26Z,29Z)-dotriacontahexaenoyl-CoA + NADP(+)
